Organism: Cupriavidus pinatubonensis (strain JMP 134 / LMG 1197) (Cupriavidus necator (strain JMP 134))

Sub-pathway: L-histidine from 5-phospho-alpha-D-ribose 1-diphosphate
Step 1 of 9: ATP phosphoribosyltransferase, gene hisG (Reut_A3112), UniProt Q46WL1, EC 2.4.2.17
  1-(5-phospho-beta-D-ribosyl)-ATP + diphosphate = 5-phospho-alpha-D-ribose 1-diphosphate + ATP [RHEA:18473]
  Location: Cytoplasm
  Evidence for the pathway: by sequence model
Step 1 of 9: ATP phosphoribosyltransferase regulatory subunit, gene hisZ (Reut_A2077), UniProt Q46ZJ2
  Location: Cytoplasm
  Function: Required for the first step of histidine biosynthesis. May allow the feedback regulation of ATP phosphoribosyltransferase activity by histidine.
  Evidence for the pathway: by sequence model
Step 2 of 9: Phosphoribosyl-ATP pyrophosphatase, gene hisE (Reut_A3103), UniProt Q46WM0, EC 3.6.1.31
  1-(5-phospho-beta-D-ribosyl)-ATP + H2O = 1-(5-phospho-beta-D-ribosyl)-5'-AMP + diphosphate + H(+) [RHEA:22828]
  Location: Cytoplasm
  Evidence for the pathway: by sequence model
Step 3 of 9: Phosphoribosyl-AMP cyclohydrolase, gene hisI (Reut_A3104), UniProt Q46WL9, EC 3.5.4.19
  1-(5-phospho-beta-D-ribosyl)-5'-AMP + H2O = 1-(5-phospho-beta-D-ribosyl)-5-[(5-phospho-beta-D-ribosylamino)methylideneamino]imidazole-4-carboxamide [RHEA:20049]
  Cofactors: Mg(2+), Zn(2+)
  Location: Cytoplasm
  Function: Catalyzes the hydrolysis of the adenine ring of phosphoribosyl-AMP.
  Evidence for the pathway: by sequence model
Step 4 of 9: 1-(5-phosphoribosyl)-5-[(5-phosphoribosylamino)methylideneamino] imidazole-4-carboxamide isomerase, gene hisA (Reut_A3106), UniProt Q46WL7, EC 5.3.1.16
  1-(5-phospho-beta-D-ribosyl)-5-[(5-phospho-beta-D-ribosylamino)methylideneamino]imidazole-4-carboxamide = 5-[(5-phospho-1-deoxy-D-ribulos-1-ylimino)methylamino]-1-(5-phospho-beta-D-ribosyl)imidazole-4-carboxamide [RHEA:15469]
  Location: Cytoplasm
  Evidence for the pathway: by sequence model
Step 5 of 9: Imidazole glycerol phosphate synthase subunit HisF, gene hisF (Reut_A3105), UniProt Q46WL8, EC 4.3.2.10
  5-[(5-phospho-1-deoxy-D-ribulos-1-ylimino)methylamino]-1-(5-phospho-beta-D-ribosyl)imidazole-4-carboxamide + L-glutamine = D-erythro-1-(imidazol-4-yl)glycerol 3-phosphate + 5-amino-1-(5-phospho-beta-D-ribosyl)imidazole-4-carboxamide + L-glutamate + H(+) [RHEA:24793]
  Location: Cytoplasm
  Function: IGPS catalyzes the conversion of PRFAR and glutamine to IGP, AICAR and glutamate. The HisF subunit catalyzes the cyclization activity that produces IGP and AICAR from PRFAR using the ammonia provided by the HisH subunit.
  Evidence for the pathway: by sequence model
Step 5 of 9: Imidazole glycerol phosphate synthase subunit HisH, gene hisH (Reut_A3107), UniProt Q46WL6, EC 4.3.2.10, 3.5.1.2
  5-[(5-phospho-1-deoxy-D-ribulos-1-ylimino)methylamino]-1-(5-phospho-beta-D-ribosyl)imidazole-4-carboxamide + L-glutamine = D-erythro-1-(imidazol-4-yl)glycerol 3-phosphate + 5-amino-1-(5-phospho-beta-D-ribosyl)imidazole-4-carboxamide + L-glutamate + H(+) [RHEA:24793]
  L-glutamine + H2O = L-glutamate + NH4(+) [RHEA:15889]
  Location: Cytoplasm
  Evidence for the pathway: by sequence model
Step 6 of 9: Imidazoleglycerol-phosphate dehydratase, gene hisB (Reut_A3109), UniProt Q46WL4, EC 4.2.1.19
  D-erythro-1-(imidazol-4-yl)glycerol 3-phosphate = 3-(imidazol-4-yl)-2-oxopropyl phosphate + H2O [RHEA:11040]
  Location: Cytoplasm
  Evidence for the pathway: by sequence model
Step 7 of 9: Histidinol-phosphate aminotransferase 1, gene hisC1 (Reut_A2574), UniProt Q46Y48, EC 2.6.1.9
  L-histidinol phosphate + 2-oxoglutarate = 3-(imidazol-4-yl)-2-oxopropyl phosphate + L-glutamate [RHEA:23744]
  Cofactors: pyridoxal 5'-phosphate
  Evidence for the pathway: by sequence model
Step 7 of 9: Histidinol-phosphate aminotransferase 2, gene hisC2 (Reut_A3110), UniProt Q46WL3, EC 2.6.1.9
  L-histidinol phosphate + 2-oxoglutarate = 3-(imidazol-4-yl)-2-oxopropyl phosphate + L-glutamate [RHEA:23744]
  Cofactors: pyridoxal 5'-phosphate
  Evidence for the pathway: by sequence model
Step 9 of 9: Histidinol dehydrogenase, gene hisD (Reut_A3111), UniProt Q46WL2, EC 1.1.1.23
  L-histidinol + 2 NAD(+) + H2O = L-histidine + 2 NADH + 3 H(+) [RHEA:20641]
  Cofactors: Zn(2+)
  Evidence for the pathway: by sequence model

Pathway: L-histidine biosynthesis (amino-acid biosynthesis) in Cupriavidus pinatubonensis (strain JMP 134 / LMG 1197) (Cupriavidus necator (strain JMP 134)).
